Organism: Saccharomyces cerevisiae S288C
EC: 6.2.1.-
Location: Membrane; Multi-pass membrane protein (Potential)
General function: Involved in catalytic activity
Specific function: May be involved in long-chain fatty acids uptake, and thus may play a pivotal role in regulating their accessibility prior to metabolic utilization. May play an important role in uptake of these hydrophobic compounds under conditions where fatty acid synthesis is compromised

Pathways:
Biosynthesis of unsaturated fatty acids (PW002403); Biosynthesis of unsaturated fatty acids (ec01040)

Reactions:
Palmitic acid + Adenosine triphosphate + Coenzyme A => Adenosine monophosphate + Pyrophosphate + Palmityl-CoA
Adenosine triphosphate + lignoceric acid + Coenzyme A <=> Adenosine monophosphate + Pyrophosphate + Tetracosanoyl-CoA
Adenosine triphosphate + cerotic acid + Coenzyme A <=> Adenosine monophosphate + Pyrophosphate + hexacosanoyl-CoA

Metabolites:
Coenzyme A; Palmitic acid; Adenosine monophosphate; Adenosine triphosphate; Pyrophosphate; Palmityl-CoA; hexacosanoyl-CoA; lignoceric acid; cerotic acid; Tetracosanoyl-CoA

Gene Ontology:
Function: catalytic activity
Process: metabolic process

References:
PMID 9079682, PMID 7813418, PMID 14562106

Protein: Very long-chain fatty acid transport protein (FAT1, YBR041W, UniProt P38225)